PDLIM1: innate immunity interactions
Curated in InnateDB. Organism: Homo sapiens.

IL7R interacts with PDLIM1 (physical association). anti bait coimmunoprecipitation, CD4-positive helper T cell, PMID 20167604
PDLIM1 interacts with Stat3 (physical association). pull down, epithelial cell, embryonic kidney cell line, PMID 24013128